EC 1.1.1.221: vomifoliol dehydrogenase

Reaction catalysed:
- (6S,9R)-vomifoliol + NAD(+) = (6S)-6-hydroxy-3-oxo-alpha-ionone + NADH + H(+)
Other names: vomifoliol 4'-dehydrogenase
Comments:
- Oxidizes vomifoliol to dehydrovomifoliol; involved in the metabolism of abscisic acid in Corynebacterium sp.
Class: Oxidoreductases (EC 1.-.-.-) > Acting on the CH-OH group of donors (EC 1.1.-.-) > With NAD(+) or NADP(+) as acceptor (EC 1.1.1.-)
Rhea reactions: (6S,9R)-vomifoliol + NAD(+) = (6S)-6-hydroxy-3-oxo-alpha-ionone + NADH + H(+) (RHEA:22804)
